RHEA:55964: 1,2-dihexadecanoyl-sn-glycero-3-phospho-(1D-myo-inositol-5-phosphate) + GTP = 1,2-dihexadecanoyl-sn-glycero-3-phospho-(1D-myo-inositol-4,5-bisphosphate) + GDP + H(+)

Left side:
- 1,2-dihexadecanoyl-sn-glycero-3-phospho-(1D-myo-inositol-5-phosphate) [1,2-dipalmitoyl-sn-glycero-3-phospho-(1D-myo-inositol-5-phosphate)(3−)]: CHEBI:84968; formula C41H77O16P2, charge -3; SMILES CCCCCCCCCCCCCCCC(=O)OC[C@H](COP(=O)([O-])O[C@H]1[C@H](O)[C@@H](OP(=O)([O-])[O-])[C@H](O)[C@@H](O)[C@H]1O)OC(=O)CCCCCCCCCCCCCCC
- GTP [GTP(4−)]: CHEBI:37565; formula C10H12N5O14P3, charge -4; SMILES Nc1nc2c(ncn2[C@@H]2O[C@H](COP(=O)([O-])OP(=O)([O-])OP(=O)([O-])[O-])[C@@H](O)[C@H]2O)c(=O)[nH]1
Right side:
- 1,2-dihexadecanoyl-sn-glycero-3-phospho-(1D-myo-inositol-4,5-bisphosphate) [1,2-dihexadecanoyl-sn-glycero-3-phospho-(1D-myo-inositol-4,5-bisphosphate)(5−)]: CHEBI:83423; formula C41H76O19P3, charge -5; SMILES CCCCCCCCCCCCCCCC(=O)OC[C@H](COP(=O)([O-])O[C@@H]1[C@H](O)[C@H](O)[C@@H](OP(=O)([O-])[O-])[C@H](OP(=O)([O-])[O-])[C@H]1O)OC(=O)CCCCCCCCCCCCCCC
- GDP [GDP(3−)]: CHEBI:58189; formula C10H12N5O11P2, charge -3; SMILES Nc1nc2c(ncn2[C@@H]2O[C@H](COP(=O)([O-])OP(=O)([O-])[O-])[C@@H](O)[C@H]2O)c(=O)[nH]1
- H(+) [hydron]: CHEBI:15378; formula H, charge 1; SMILES [H+]
Reaction SMILES (left to right): CCCCCCCCCCCCCCCC(=O)OC[C@H](COP(=O)([O-])O[C@H]1[C@H](O)[C@@H](OP(=O)([O-])[O-])[C@H](O)[C@@H](O)[C@H]1O)OC(=O)CCCCCCCCCCCCCCC.NC1=NC2=C(N=CN2[C@@H]2O[C@H](COP(=O)([O-])OP(=O)([O-])OP(=O)([O-])[O-])[C@@H](O)[C@H]2O)C(=O)N1>>CCCCCCCCCCCCCCCC(=O)OC[C@H](COP(=O)([O-])O[C@@H]1[C@H](O)[C@H](O)[C@@H](OP(=O)([O-])[O-])[C@H](OP(=O)([O-])[O-])[C@H]1O)OC(=O)CCCCCCCCCCCCCCC.NC1=NC2=C(N=CN2[C@@H]2O[C@H](COP(=O)([O-])OP(=O)([O-])[O-])[C@@H](O)[C@H]2O)C(=O)N1.[H+]
Status: approved, chemically balanced.

Enzymes curated in Swiss-Prot (16 proteins, 10 organisms):
- Homo sapiens (Human): PIP4K2A, Phosphatidylinositol 5-phosphate 4-kinase type-2 alpha (P48426; physiological direction left-to-right; experimental; PMID:26774281); PIP4K2B, Phosphatidylinositol 5-phosphate 4-kinase type-2 beta (P78356; physiological direction left-to-right; experimental; PMID:26774281); PIP4K2C, Phosphatidylinositol 5-phosphate 4-kinase type-2 gamma (Q8TBX8; physiological direction left-to-right; experimental; PMID:26774281)
- Bos taurus (Bovine): PIP4K2C, Phosphatidylinositol 5-phosphate 4-kinase type-2 gamma (Q0P5F7; physiological direction left-to-right; by similarity)
- Danio rerio (Zebrafish) (Brachydanio rerio): pip4k2c, Phosphatidylinositol 5-phosphate 4-kinase type-2 gamma (Q6IQE1; physiological direction left-to-right; by similarity)
- Gallus gallus (Chicken): PIP4K2A, Phosphatidylinositol 5-phosphate 4-kinase type-2 alpha (Q5F356; physiological direction left-to-right; by similarity)
- Mus musculus (Mouse): Pip4k2a, Phosphatidylinositol 5-phosphate 4-kinase type-2 alpha (O70172; physiological direction left-to-right; by similarity); Pip4k2b, Phosphatidylinositol 5-phosphate 4-kinase type-2 beta (Q80XI4; physiological direction left-to-right; by similarity); Pip4k2c, Phosphatidylinositol 5-phosphate 4-kinase type-2 gamma (Q91XU3; physiological direction left-to-right; by similarity)
- Pongo abelii (Sumatran orangutan) (Pongo pygmaeus abelii): PIP4K2C, Phosphatidylinositol 5-phosphate 4-kinase type-2 gamma (Q5R488; physiological direction left-to-right; by similarity)
- Rattus norvegicus (Rat): Pip4k2c, Phosphatidylinositol 5-phosphate 4-kinase type-2 gamma (O88370; physiological direction left-to-right; by similarity); Pip4k2b, Phosphatidylinositol 5-phosphate 4-kinase type-2 beta (O88377; physiological direction left-to-right; by similarity); Pip4k2a, Phosphatidylinositol 5-phosphate 4-kinase type-2 alpha (Q9R0I8; physiological direction left-to-right; by similarity)
- Sus scrofa (Pig): PIP4K2A, Phosphatidylinositol 5-phosphate 4-kinase type-2 alpha (O13010; physiological direction left-to-right; by similarity)
- Xenopus laevis (African clawed frog): pip4k2c, Phosphatidylinositol 5-phosphate 4-kinase type-2 gamma (Q5PQ01; physiological direction left-to-right; by similarity)
- Xenopus tropicalis (Western clawed frog) (Silurana tropicalis): pip4k2c, Phosphatidylinositol 5-phosphate 4-kinase type-2 gamma (Q6GL14; physiological direction left-to-right; by similarity)

Literature: PMID:26774281
